Molecular Mechanisms Underlying SMARCA4/BRG1 Loss-Mediated Therapeutic Response in Cancer
FGFR Aberrations in Solid Tumors: Mechanistic Insights and Clinical Translation of Targeted Therapies. Zijie He, et al. Cancers (Basel). 2026 Jan;18(1). PMC12784690, F4

Molecular Mechanisms Underlying SMARCA4/BRG1 Loss-Mediated Therapeutic Response in Cancer. Upper panel: Chromatin organization in normal versus SMARCA4-deficient cell nuclei. The SMARCA4/BRG1 complex maintains euchromatin-heterochromatin balance in normal cells (left). SMARCA4 loss (right) causes global heterochromatin accumulation and reduced chromatin accessibility. Pathway 1 (left): Heterochromatin accumulation and replication stress. SMARCA4 deficiency promotes excessive heterochromatin formation (purple clusters), causing replication fork stalling and DNA damage. Persistent replication stress activates ATR signaling, creating oncogenic addiction to ATR-mediated DNA damage response and conferring sensitivity to ATR inhibitors. Pathway 2 (center): Enhancer reprogramming and transcriptional rewiring. SMARCA4 loss induces enhancer reprogramming, converting active enhancers to closed or aberrantly activated states. This activates MYC signaling and alters DNA damage response (DDR) gene expression, conferring vulnerability to PARP inhibitors. Pathway 3 (right): Suppression of apoptosis-related genes. SMARCA4 deficiency downregulates pro-apoptotic genes, disrupting ER-to-mitochondria Ca2+ transfer. Impaired mitochondrial Ca2+ uptake compromises apoptotic signaling, reducing sensitivity to chemotherapy and FGFR-targeted therapy

Candidate Homo sapiens genes, from OCR of the figure and alias matching: SMARCA4, ATR, TF, MYC
